Protein level
Organism: Homo sapiens
Source: UniProt tissue, tissue

Members (13):
- ALDH3B2, AQP3, ASMT, C20orf203, GNAT3, HSD17B8, MEX3B, MIIP, RGS4, SDIM1, SIGLEC16, SLC22A9, TRPM3